mannose-inositol phosphorylceramide, ceramide-3 (24C), yeast-specific (cpd15263) in ModelSEED biochemistry

formula C54H105NO18P, charge -1, mass 1086.0

BiGG mipc324_SC

Formed in:
- GDP-mannose + 0.01 Inositol phosphorylceramide, ceramide-3 (24C), yeast-specific <=> GDP + H+ + 0.01 mannose-inositol phosphorylceramide, ceramide-3 (24C), yeast-specific (rxn09583)
Consumed in:
- 0.01 1-Phosphatidyl-myo-inositol + 0.01 mannose-inositol phosphorylceramide, ceramide-3 (24C), yeast-specific <=> 0.01 1,2-Diacylglycerol, yeast-specific + 0.01 mannose-(inositol-P)2-ceramide, ceramide-3 (24C), yeast-specific (rxn09589)
- H2O + 0.01 mannose-inositol phosphorylceramide, ceramide-3 (24C), yeast-specific <=> H+ + Ceramide-3 Phytosphingosine:n-C24:0OH) + mannose-1D-myo-Inositol 1-phosphate (rxn13357)